Target: SERPINB7
Organism: Homo sapiens
Identifier: O75635
Protein name: Serpin B7

Regulation collected from pathway and interaction resources:
- AR (Androgen receptor) regulates transcription of SERPINB7 [HTRIdb; PMID 20610535]

Intercellular roles and location: ecm, extracellular, intracellular, transmembrane